n-Phenylalkanoic acid degradation (SEED subsystem)

Functional roles, each with the reactions it catalyses.

3-ketoacyl-CoA thiolase (EC 2.3.1.16)
  2 Acetyl-CoA <=> CoA + Acetoacetyl-CoA (rxn00178)
  Acetyl-CoA + Propionyl-CoA <=> CoA + 2-Methylacetoacetyl-CoA (rxn00676)
  Acetyl-CoA + Butyryl-CoA <=> CoA + 3-Oxohexanoyl-CoA (rxn00874)
  Acetyl-CoA + Octanoyl-CoA <=> CoA + 3-Oxodecanoyl-CoA (rxn02680)
  Acetyl-CoA + Myristoyl-CoA <=> CoA + 3-Oxopalmitoyl-CoA (rxn02804)
  Acetyl-CoA + Decanoyl-CoA <=> CoA + 3-Oxododecanoyl-CoA (rxn03243)
  Acetyl-CoA + Hexanoyl-CoA <=> CoA + 3-Oxooctanoyl-CoA (rxn03248)
  Acetyl-CoA + Lauroyl-CoA <=> CoA + 3-Oxotetradecanoyl-CoA (rxn06510)
Long-chain-fatty-acid--CoA ligase (EC 6.2.1.3)
  ATP + CoA + Palmitate <=> PPi + AMP + Palmitoyl-CoA (rxn00947)
  ATP + CoA + Acetoacetate <=> PPi + AMP + Acetoacetyl-CoA (rxn00988)
  ATP + CoA + H+ + fa1 <=> PPi + AMP + fa1coa (rxn05247)
  ATP + CoA + H+ + fa4 <=> PPi + AMP + fa4coa (rxn05248)
  ATP + CoA + H+ + fa3 <=> PPi + AMP + fa3coa (rxn05249)
  ATP + CoA + H+ + fa6 <=> PPi + AMP + fa6coa (rxn05250)
  ATP + CoA + H+ + fa12 <=> PPi + AMP + fa12coa (rxn05251)
  ATP + CoA + H+ + fa11 <=> PPi + AMP + fa11coa (rxn05252)
  ATP + CoA + Myristic acid <=> PPi + AMP + Myristoyl-CoA (rxn05736)
  ATP + CoA + H+ + octadecenoate <=> PPi + AMP + Octadecenoyl-CoA (rxn09448)
  ATP + CoA + ocdca <=> PPi + AMP + strcoa (rxn09449)
  ATP + CoA + H+ + hexadecenoate <=> PPi + AMP + Hexadecenoyl-CoA (rxn09450)
3-hydroxyacyl-CoA dehydrogenase (EC 1.1.1.35)
  NAD + (S)-3-Hydroxybutyryl-CoA <=> NADH + H+ + Acetoacetyl-CoA (rxn01451)
  NAD + 3-Hydroxyisobutyrate <=> NADH + H+ + 3-Oxo-2-methylpropanoate (rxn01480)
  NAD + 2-methyl-3-hydroxy-butyryl-CoA <=> NADH + H+ + 2-Methylacetoacetyl-CoA (rxn02933)
  NAD + (S)-3-Hydroxyhexadecanoyl-CoA <=> NADH + H+ + 3-Oxopalmitoyl-CoA (rxn03239)
  NAD + (S)-3-Hydroxydodecanoyl-CoA <=> NADH + H+ + 3-Oxododecanoyl-CoA (rxn03242)
  NAD + (S)-Hydroxydecanoyl-CoA <=> NADH + H+ + 3-Oxodecanoyl-CoA (rxn03244)
  NAD + (S)-Hydroxyoctanoyl-CoA <=> NADH + H+ + 3-Oxooctanoyl-CoA (rxn03246)
  NAD + (S)-Hydroxyhexanoyl-CoA <=> NADH + H+ + 3-Oxohexanoyl-CoA (rxn03249)
  NAD + (3S)-3-Hydroxyadipyl-CoA <=> NADH + H+ + 3-Oxoadipyl-CoA (rxn04750)
  NAD + (S)-3-Hydroxytetradecanoyl-CoA <=> NADH + H+ + 3-Oxotetradecanoyl-CoA (rxn06777)
Enoyl-CoA hydratase (EC 4.2.1.17)
  (S)-3-Hydroxybutyryl-CoA <=> H2O + Crotonyl-CoA (rxn02167)
  3-Hydroxypropanoyl-CoA <=> H2O + Acrylyl-CoA (rxn02181)
  (S)-3-Hydroxydodecanoyl-CoA <=> H2O + (2E)-Dodecenoyl-CoA (rxn02911)
  2-methyl-3-hydroxy-butyryl-CoA <=> H2O + Tiglyl-CoA (rxn02934)
  H2O + Methacrylyl-CoA <=> (S)-3-Hydroxyisobutyryl-CoA (rxn02949)
  (S)-3-Hydroxyhexadecanoyl-CoA <=> H2O + (2E)-Hexadecenoyl-CoA (rxn03240)
  (S)-3-Hydroxytetradecanoyl-CoA <=> H2O + (2E)-Tetradecenoyl-CoA (rxn03241)
  (S)-Hydroxydecanoyl-CoA <=> H2O + (2E)-Decenoyl-CoA (rxn03245)
  (S)-Hydroxyoctanoyl-CoA <=> H2O + (2E)-Octenoyl-CoA (rxn03247)
3-hydroxybutyryl-CoA epimerase (EC 5.1.2.3)
  (S)-3-Hydroxybutyryl-CoA <=> (R)-3-Hydroxybutanoyl-CoA (rxn02345)

Class: Metabolism of Aromatic Compounds > Peripheral pathways for catabolism of aromatic compounds